Text mining of the figure suggests these Homo sapiens genes: BRCA1, KMT5B, KMT5C, RNF8, RNF168, KMT5A, L3MBTL1, PRC1, VCP, KDM4A, HDAC1, HDAC2, ME2, ME1, H2AX, KDM2A, ME3, SETMAR, MBTD1, PALB2, BARD1, RAD51
Text mining of the figure suggests these Mus musculus genes: Brca1, Kmt5b, Kmt5c, Rnf8, Rnf168, Kmt5a, L3mbtl1, Prc1, Vcp, Kdm4a, Hdac1, Hdac2, Me2, Me1, H2ax, Kdm2a, Me3, H3, Phf1, Setmar, Mbtd1, Palb2, Bard1, Rad51, ac

Caption: Histone modifications, dynamically added or removed around the DNA damage site, constitute an integrated signal for the DSBs repair pathway choice. (A) 53BP1 is a master regulator of DNA double-strand break repair pathway choice toward NHEJ and its binding to chromatin is mainly regulated by specific histone modifications, comprising H2A ubiquitylation and H3 and H4 methylation. Indeed, specific HPTMs can generate a docking site for 53BP1, which binds the ubiquitinated H2A/H2A.X K13/15/119 through its UDR motif and H4K20me2, H4K16me1, and H3K79me3 through its tandem Tudor domain. Therefore, despite H4K20me2 being the main histone mark involved in 53BP1 recruitment, other marks may contribute to it. For example, the deacetylation of H4K16 by HDAC1/2 indirectly promotes the 53BP1 recruitment and the NHEJ over HR, because it makes possible the methylation of this lysine residue. Under normal conditions, the H4K20me2 mark is masked by various interacting proteins, including L3MBTL1 and KDM4A/JMJD2A. Upon DNA DSBs induction, the ATM phosphorylation cascade promotes the recruitment of the E3 ubiquitin ligase RNF8 to the DNA damage site, which, together with the E2 ubiquitin ligase UBC13, promotes the relocation of the E3 ubiquitin ligase RNF168 to the DNA break sites. LSD1 may favor the 53BP1 recruitment interacting with RNF168 and/or thanks to a possible epigenetic cross-talk between H3K4 demethylation and H2A ubiquitylation. RNF168 catalyzes in turn the H2A K13/15 mono-ubiquitination and the poly-ubiquitination of L3MBTL1 and KDM4A, leading to RNF8-dependent degradation of KDM4A and to VCP-mediated and ubiquitin-dependent removal of L3MBTL1 from chromatin, favoring the unmasking of H4K20me2 and the loading of 53BP1 around the damaged site. LSD1 can also disadvantage 53BP1 recruitment, negatively regulating the interaction between p53 and 53BP1 (not shown). After DSB induction by IR, the H3K36me2 markedly increases, improving the association of early NHEJ factors such as Ku70/Ku80 and NBS1 at the damage site. Once activated, ATM (not shown) may negatively regulate KDM2A chromatin-binding capacity, favoring its displacement, which favors an increase of H3K36 di-methylation mark near the DNA damage sites by SETMAR. H3K36me3 can favor the retention of the NHEJ-associated factor PHF1, which is recruited in a Ku70/Ku80 dependent way and which supports an open chromatin for the efficient DNA repair. In contrast to H3K36me2, H3K36me3 regulates both NHEJ and HR, probably depending on the relative abundance of its reader factors and/or by the chromatin context. In this regard, pre-existing transcription-associated and cell cycle-regulated histone modifications together with those damage-induced regulate the DNA repair pathways. (B) The pre-existing H3K36me3 mark at actively transcribed gene bodies favors DNA repair by HR pathway choice: in human cells, both LEDGF (Lens epithelium-derived growth factor), via its PWWP reader domain, and MRG15, via its chromodomain, can bind H3K36me3, promoting the recruitment of CtIP and PALB2, two crucial factors for the DNA end-resection and strand invasion, respectively. Moreover, mutually exclusive histone modifications can contribute to tip the balance between HR and NHEJ in DSB repair pathway choice: a switch between ubiquitylation and acetylation on H2AK15 and H4K16 can favor HR over NHEJ. The human NuA4/TIP60 acetyltransferase complex is able to inhibit the 53BP1 recruitment both through this mechanism and by targeting the same H4K20me2 mark, by binding H4K20me with the MBT (malignant brain tumor) domain of MBTD1, its stable subunit. Moreover, the human NuA4/TIP60 acetyltransferase complex promotes the repositioning of 53BP1 through other mechanisms, such as the acetylation of H2A/H2AX K13/15 that blocks the recruitment of RNF8/168 and through the acetylation of H4K16 that impedes the methylation of this lysin residue, limiting the recruitment of 53BP1. KDM4A, besides masking H3K20me2 and limiting the 53BP1 recruitment thus inhibiting the NHEJ pathway, negatively regulates the DDR also removing H3K36me3 mark thus inhibiting the HR pathway. Conversely, KMT3A favors the HR through the methylation of H3K36. KMT1E favors the HR though the methylation of H3K9. Indeed, the H3K9me2 mark is involved in the recruitment of NuA4/TIP60 acetyltransferase complex, and H3K9me3 is involved in the recruitment of BARD1/BRCA1 Ub ligase activity on H2AK127 favoring the DNA end-resection, the repositioning of 53BP1 and thus the HR. Created using BioRender.
Paper: The Role of Histone Lysine Methylation in the Response of Mammalian Cells to Ionizing Radiation. Elena Di Nisio, et al. Front Genet. 2021;12:639602. PMC8042281, F3
Pathway figure: Histone modifications, dynamically added or removed around the DNA damage site, constitute an integrated signal for the DSBs repair pathway choice
